Protein S-nitrosylation and energy metabolism in the brain
Nitric Oxide-Dependent Protein Post-Translational Modifications Impair Mitochondrial Function and Metabolism to Contribute to Neurodegenerative Diseases. Tomohiro Nakamura, et al. Antioxid Redox Signal.  April 20, 2020;32(12):817-833. PMC7074890, FIG. 4

Protein S-nitrosylation and energy metabolism in the brain. In adult brains, high glycolytic activity in astrocytes produces lactate, which is transported to neurons through the ANLS system. Lactate taken up into neurons is converted to pyruvate for mitochondrial oxidative metabolism (OXPHOS). To facilitate TCA cycle activity, neurons can also leverage the PPP to produce pyruvate. Additionally, during intense neuronal stimulation or under conditions of nutrient depletion, neurons may utilize glycolysis or fatty acid (ketone body) metabolism for the production of pyruvate/acetyl-CoA. Glutamate metabolism also helps maintain the TCA cycle in neurons via production of α-ketoglutarate. NADH generated from the TCA cycle is further utilized in the ETC to produce ATP. S-nitrosylation (SNO) of key enzymes in glycolysis, fatty acid metabolism, glutamate metabolism, the TCA cycle, and the ETC affects all these processes. αKGDH, α-ketoglutarate dehydrogenase; ACO, aconitase; ANLS, astrocyte–neuron lactate shuttle; CS, citrate synthase; ETC, electron transport chain; IDH, isocitrate dehydrogenase; MDH, malate dehydrogenase; NADH, reduced nicotinamide adenine dinucleotide; OXPHOS, oxidative phosphorylation; PDH, pyruvate dehydrogenase; PPP, pentose phosphate pathway; SCS, succinyl CoA synthetase; SDH, succinate dehydrogenase; TCA, tricarboxylic acid. Color images are available online.
